One subsystem of iEK1008, a genome-scale metabolic model of Mycobacterium tuberculosis H37Rv: 16 reactions and 10 genes.

1. Acetylornithine transaminase, EC 2.6.1.11
   N2-Acetyl-L-ornithine + 2-Oxoglutarate <=> N-Acetyl-L-glutamate 5-semialdehyde + L-Glutamate  (cytosol)
   Genes: argD

2. N-acetyl-g-glutamyl-phosphate reductase, EC 1.2.1.38
   N-Acetyl-L-glutamate 5-semialdehyde + NADP+ + Phosphate <=> N-Acetyl-L-glutamyl 5-phosphate + H+ + NADPH  (cytosol)
   Genes: argC

3. Ornithine transacetylase, EC 2.3.1.35
   N2-Acetyl-L-ornithine + L-Glutamate <=> N-Acetyl-L-glutamate + Ornithine  (cytosol)
   Genes: argJ

4. Acetylglutamate kinase, EC 2.7.2.8
   N-Acetyl-L-glutamate + ATP => N-Acetyl-L-glutamyl 5-phosphate + ADP  (cytosol)
   Genes: argB

5. Ornithine carbamoyltransferase, EC 2.1.3.3
   Carbamoyl phosphate + Ornithine <=> L-Citrulline + H+ + Phosphate  (cytosol)
   Genes: argF

6. Ornithine transaminase, EC 2.6.1.13
   2-Oxoglutarate + Ornithine => L-Glutamate 5-semialdehyde + L-Glutamate  (cytosol)
   Genes: Rv2321c or Rv2322c

7. L-glutamate 5-semialdehyde dehydratase (spontaneous)
   L-Glutamate 5-semialdehyde => 1-Pyrroline-5-carboxylate + H2O + H+  (cytosol)

8. Pyrroline-5-carboxylate reductase, EC 1.5.1.2
   1-Pyrroline-5-carboxylate + 2 H+ + NADPH => NADP+ + L-Proline  (cytosol)
   Genes: proC

9. Proline dehydrogenase, EC 1.5.-.-, 1.5.99.8
   FAD + L-Proline => 1-Pyrroline-5-carboxylate + FADH2 + H+  (cytosol)
   Genes: Rv1188

10. Pyrroline-5-carboxylate reductase(nadh), EC 1.5.1.2, 1.5.99.8
   1-Pyrroline-5-carboxylate + 2 H+ + NADH => NAD+ + L-Proline  (cytosol)
   Genes: proC

11. Arginine deiminase, EC 3.5.3.6
   L-Arginine + H2O => L-Citrulline + Ammonium  (cytosol)
   Genes: arcA

12. Arginine succinyltransferase, EC 2.3.1.109
   L-Arginine + Succinyl-CoA => CoA + H+ + N2-Succinyl-L-arginine  (cytosol)

13. Succinylarginine dihydrolase, EC 3.5.3.23
   2 H2O + 2 H+ + N2-Succinyl-L-arginine => CO2 + 2 Ammonium + N2-Succinyl-L-ornithine  (cytosol)

14. Succinylornithine transaminase, EC 2.6.1.81
   2-Oxoglutarate + N2-Succinyl-L-ornithine => L-Glutamate + N2-Succinyl-L-glutamate 5-semialdehyde  (cytosol)

15. Succinylglutamic semialdehyde dehydrogenase, EC 1.2.1.71
   H2O + NAD+ + N2-Succinyl-L-glutamate 5-semialdehyde => 2 H+ + NADH + N2-Succinyl-L-glutamate  (cytosol)

16. Succinylglutamate desuccinylase, EC 3.5.1.96
   H2O + N2-Succinyl-L-glutamate => L-Glutamate + Succinate  (cytosol)

Genes: argC, argB, argD, arcA, Rv1188, argF, Rv2321c, Rv2322c, argJ, proC

Subsystem: Arginine and Proline Metabolism